# NAPA
Organism: Homo sapiens

Complexes listed under this subunit:
1. HT_SC_Cluster282: NAPA, SCFD1, NAPB [Compleat]
2. HT_DM_Cluster7: SNAP23, GOSR2, STX16, BET1, STX7, YKT6, DNAJC13, SEC22B, GOSR1, VAMP1, STX2, NSF, VAMP7, NAPA, SNAP25, STX1B, VAMP2, BNIP1, STX5, STX3, VAMP3, STX1A, STX12, CCNQ, SCFD1, VTI1A, TSNARE1, NAPG, VAMP8, NAPB, USE1, STX18, STX8 [Compleat; PMID 22036573]